Reaction: Lysyl-Lysyl-Lysine (MNXM744785) [side 1] = Lysyl-Lysyl-Lysine (MNXM744785) [side 2]
Mass and charge balanced. Transport between compartments.
Compounds:
- Lysyl-Lysyl-Lysine (MNXM744785; biggM:lyslyslys), C18H41N6O4, charge 3, SMILES N[C@H](CCCC[NH3+])C(=O)N[C@@H](CCCC[NH3+])C(=O)N[C@H](CCCC[NH3+])C(=O)O

The same reaction in each source database:
- BiGG: Lysyl-Lysyl-Lysine [model boundary] = Lysyl-Lysyl-Lysine [extracellular]

Names: Exchange of LysLysLys

Source identifiers: BiGG EX_lyslyslys_e
MetaNetX MNXR156901
